Caption: The methylation cycle and glutathione synthesis pathway. Metabolites and enzymes analyzed in the present study are shown in different colors.
Paper: S-Adenosylmethionine Deficiency and Brain Accumulation of S-Adenosylhomocysteine in Thioacetamide-Induced Acute Liver Failure. Anna Maria Czarnecka, et al. Nutrients. 2020 Jul;12(7):2135. PMC7400803, F1
Pathway figure: Methylation cycle and glutathione synthesis pathway
